RHEA:61940: 3beta-hydroxy-16alpha,17alpha-epoxypregnenolone + UDP-alpha-D-glucose = 3beta-hydroxy-16alpha,17alpha-epoxypregnenolone 3-beta-D-glucoside + UDP + H(+)

Left side:
- 3beta-hydroxy-16alpha,17alpha-epoxypregnenolone [3β-hydroxy-16α,17α-epoxypregnenolone]: CHEBI:145045; formula C21H30O3, charge 0; SMILES CC(=O)[C@@]12O[C@@H]1C[C@H]1[C@@H]3CC=C4C[C@@H](O)CC[C@]4(C)[C@H]3CC[C@@]12C
- UDP-alpha-D-glucose [UDP-α-D-glucose(2−)]: CHEBI:58885; formula C15H22N2O17P2, charge -2; SMILES O=c1ccn([C@@H]2O[C@H](COP(=O)([O-])OP(=O)([O-])O[C@H]3O[C@H](CO)[C@@H](O)[C@H](O)[C@H]3O)[C@@H](O)[C@H]2O)c(=O)[nH]1
Right side:
- 3beta-hydroxy-16alpha,17alpha-epoxypregnenolone 3-beta-D-glucoside [3β-hydroxy-16α,17α-epoxypregnenolone 3-β-D-glucoside]: CHEBI:145046; formula C27H40O8, charge 0; SMILES CC(=O)[C@@]12O[C@@H]1C[C@H]1[C@@H]3CC=C4C[C@@H](O[C@@H]5O[C@H](CO)[C@@H](O)[C@H](O)[C@H]5O)CC[C@]4(C)[C@H]3CC[C@@]12C
- UDP [UDP(3−)]: CHEBI:58223; formula C9H11N2O12P2, charge -3; SMILES O=c1ccn([C@@H]2O[C@H](COP(=O)([O-])OP(=O)([O-])[O-])[C@@H](O)[C@H]2O)c(=O)[nH]1
- H(+) [hydron]: CHEBI:15378; formula H, charge 1; SMILES [H+]
Reaction SMILES (left to right): [H][C@@]12C/C=C3/C[C@@H](O)CC[C@]3(C)[C@@]1([H])CC[C@@]1(C)[C@@]2([H])C[C@H]2O[C@]21C(C)=O.O=C1C=CN([C@@H]2O[C@H](COP(=O)([O-])OP(=O)([O-])O[C@H]3O[C@H](CO)[C@@H](O)[C@H](O)[C@H]3O)[C@@H](O)[C@H]2O)C(=O)N1>>[H][C@@]12C/C=C3/C[C@@H](O[C@@H]4O[C@H](CO)[C@@H](O)[C@H](O)[C@H]4O)CC[C@]3(C)[C@@]1([H])CC[C@@]1(C)[C@@]2([H])C[C@H]2O[C@]21C(C)=O.O=C1C=CN([C@@H]2O[C@H](COP(=O)([O-])OP(=O)([O-])[O-])[C@@H](O)[C@H]2O)C(=O)N1.[H+]
Status: approved, chemically balanced.
Gene Ontology function: GO:0016906 sterol 3-beta-glucosyltransferase activity
Specific form of: a sterol + UDP-alpha-D-glucose = a sterol 3-beta-D-glucoside + UDP + H(+) (RHEA:22724)

Literature: PMID:17324374
